A compound

## Properties
Formula: C18H17N6O5S2. Na
Exact mass: 484.0600
Mol weight: 484.49

The compound described above: Cefamandole sodium
KEGG compound C13968

## Comment
Same as: D02191

## Cross-references
CAS: 30034-03-8
PubChem: 854209
NIKKAJI: J26.445H
